Organism: Hordeum vulgare (Barley)

Sub-pathway: L-methionine from S-methyl-5-thio-alpha-D-ribose 1-phosphate
Step 1 of 6: Methylthioribose-1-phosphate isomerase, gene IDI2, UniProt Q9AYT7, EC 5.3.1.23
  5-(methylsulfanyl)-alpha-D-ribose 1-phosphate = 5-(methylsulfanyl)-D-ribulose 1-phosphate [RHEA:19989]
  Location: Cytoplasm. Nucleus
  Function: Catalyzes the interconversion of methylthioribose-1-phosphate (MTR-1-P) into methylthioribulose-1-phosphate (MTRu-1-P).
  Evidence for the pathway: by sequence model

Pathway: L-methionine biosynthesis via salvage pathway (amino-acid biosynthesis) in Hordeum vulgare (Barley).
